PGC (progastricsin (pepsinogen C))
Signalling relations curated in SPIKE. Organism: Homo sapiens.

Upstream: AR activates (+) PGC by transcription regulation [Massie 2007, PMID 17721441]